Candidate Homo sapiens genes, from OCR of the figure and alias matching: TRAF3, IRF3, IRF7, TLR3, TRADD, TAB2, TAB1
Candidate Mus musculus genes, from OCR of the figure and alias matching: Traf3, Irf3, Irf7, Tlr3, Tradd, Tab2, Tab1

Caption: Schematic representation of TLR3 pathway. Poly-IC stimulates TLR3 which generates TRIF-dependent response by the conscription of TRIF to the cytoplasmic domain which then allows binding of TRIF to RIP1, TRAF6, TBK1 and TRAF3 resulting in activation of MAP kinases and IKK complex. MKK1/2, MKK3/6, and MKK4/7 activate ERK, JNK and p38, respectively and IκBα degradation releases NF-κ B. TBK1 phosphorylates IRF3 and 7. Nuclear translocation of NERK, JNK and p38 occurs which activates the transcription factor AP-1, and NF-κ B, IRF-3 and IRF-7 translocate to the nucleus. AP-1 and NF-κ B bind to the promoter regions of cytokine genes while IRF-3 and IRF-7 including NF-κB bind to the promoter region of chemokine genes and induce their transcription
Paper: TLR3 agonists: RGC100, ARNAX, and poly-IC: a comparative review. Asma Komal, et al. Immunol Res. 2021;69(4):312-322. PMC8213534, F1
Pathway figure: TLR3 agonists: RGC100, ARNAX, and poly-IC: a comparative review
